C1b-C1b:N1b+*-*+O1a:C2y-C2y
KEGG reaction class RC00842 (atom-type changes at the reaction centre, the different atoms and the matched atoms)

## Substrate-product pairs
  Dihydropteroate / 6-(Hydroxymethyl)-7,8-dihydropterin

## Reactions
  6-(Hydroxymethyl)-7,8-dihydropterin + 4-Aminobenzoate <=> Dihydropteroate + H2O (R03066)

## Pathways
  Folate biosynthesis (rn00790)
  Metabolic pathways (rn01100)
  Biosynthesis of cofactors (rn01240)

## Orthologs
  dihydropteroate synthase [EC:2.5.1.15] (K00796)
  dihydroneopterin aldolase / 2-amino-4-hydroxy-6-hydroxymethyldihydropteridine diphosphokinase / dihydropteroate synthase [EC:4.1.2.25 2.7.6.3 2.5.1.15] (K13939)
  2-amino-4-hydroxy-6-hydroxymethyldihydropteridine diphosphokinase / dihydropteroate synthase [EC:2.7.6.3 2.5.1.15] (K13941)
  dihydropteroate synthase type 2 [EC:2.5.1.15] (K18824)
  dihydropteroate synthase type 3 [EC:2.5.1.15] (K18825)
  dihydropteroate synthase type 1 [EC:2.5.1.15] (K18974)
  dihydrofolate synthase / dihydropteroate synthase [EC:6.3.2.12 2.5.1.15] (K24102)
